Pathway: Mycotoxin biosynthesis
Organism: Claviceps paspali (Rye ergot fungus)

Class: Mycotoxin biosynthesis

Member: Terpene cyclase idtB, gene idtB, UniProt J7FIJ6, EC 4.2.3.-
  Location: Membrane; Multi-pass membrane protein
  Function: Terpene cyclase; part of the gene cluster that mediates the biosynthesis of paspalitrems, indole-diterpene (IDT) mycotoxins that are potent tremorgens in mammals (PubMed:23468653, PubMed:29457197). Within the pathway, idtB catalyzes the cyclization of 13,14-epoxy-3-GGI to produce the emindole SB intermediate (By similarity). The geranylgeranyl diphosphate (GGPP) synthase idtG is proposed to catalyze the first step in IDT biosynthesis via catalysis of a series of iterative condensations of isopentenyl diphosphate (IPP) with dimethylallyl diphosphate (DMAPP), geranyl diphosphate (GPP), and farnesyl diphosphate (FPP), to form GGPP. Condensation of indole-3-glycerol phosphate with GGPP by the prenyltransferase idtC then forms 3-geranylgeranylindole (3-GGI). The FAD-dependent monooxygenase idtM performs epoxidation of 3-GGI to yield 13,14-epoxy-3-GGI. The terpene cyclase idtB then produces emindole SB via cyclization of 13,14-epoxy-3-GGI which is further epoxidated by idtM to yield 30,40-epoxyemindole SB. The terpene cyclase idtS then catalyzes tetrahydropyran (THP) ring formation to form paspaline. The cytochrome P450 monooxygenase idtP catalyzes oxidative elimination of the pendant methyl group at C-12 of paspaline and generates the C-10 ketone to yield 13-desoxypaxilline. The cytochrome P450 monooxygenase idtQ may catalyze the C-13 oxidation of 13-desoxypaxilline to afford paxilline. Considering that both paspalicine and paxilline were detected in C.paspali, idtQ also catalyzes the formation of paspalinine from 13-desoxypaxilline via paspalicine as an intermediate. Finally, the alpha-prenyltransferase idtF prenylates paspalinine at the C-20 or the C-21 positions to yield paspalitrems A and C, respectively. The hydroxylation of paspalitrem A at C-32 by a still unknown oxidase affords paspalitrem B (Probable).
  Evidence for the pathway: experimental (PMID:29457197)
Member: Prenyltransferase idtC, gene idtC, UniProt J7FJH2, EC 2.5.1.-
  Cofactors: Mg(2+)
  Function: Prenyltransferase; part of the gene cluster that mediates the biosynthesis of paspalitrems, indole-diterpene (IDT) mycotoxins that are potent tremorgens in mammals (PubMed:23468653, PubMed:29457197). Within the pathway, idtC is responsible of the condensation of indole-3-glycerol phosphate with geranylgeranyl diphosphate (GGPP) to produce 3-geranylgeranylindole (3-GGI) (By similarity). The geranylgeranyl diphosphate (GGPP) synthase idtG is proposed to catalyze the first step in IDT biosynthesis via catalysis of a series of iterative condensations of isopentenyl diphosphate (IPP) with dimethylallyl diphosphate (DMAPP), geranyl diphosphate (GPP), and farnesyl diphosphate (FPP), to form GGPP. Condensation of indole-3-glycerol phosphate with GGPP by the prenyltransferase idtC then forms 3-geranylgeranylindole (3-GGI). The FAD-dependent monooxygenase idtM performs epoxidation of 3-GGI to yield 13,14-epoxy-3-GGI. The terpene cyclase idtB then produces emindole SB via cyclization of 13,14-epoxy-3-GGI which is further epoxidated by idtM to yield 30,40-epoxyemindole SB. The terpene cyclase idtS then catalyzes tetrahydropyran (THP) ring formation to form paspaline. The cytochrome P450 monooxygenase idtP catalyzes oxidative elimination of the pendant methyl group at C-12 of paspaline and generates the C-10 ketone to yield 13-desoxypaxilline. The cytochrome P450 monooxygenase idtQ may catalyze the C-13 oxidation of 13-desoxypaxilline to afford paxilline. Considering that both paspalicine and paxilline were detected in C.paspali, idtQ also catalyzes the formation of paspalinine from 13-desoxypaxilline via paspalicine as an intermediate. Finally, the alpha-prenyltransferase idtF prenylates paspalinine at the C-20 or the C-21 positions to yield paspalitrems A and C, respectively. The hydroxylation of paspalitrem A at C-32 by a still unknown oxidase affords paspalitrem B (Probable).
  Evidence for the pathway: experimental (PMID:29457197)
Member: Indole diterpene prenyltransferase idtF, gene idtF, UniProt J7FK08, EC 2.5.1.-
  Function: Indole diterpene prenyltransferase; part of the gene cluster that mediates the biosynthesis of paspalitrems, indole-diterpene (IDT) mycotoxins that are potent tremorgens in mammals (PubMed:23468653, PubMed:29457197, PubMed:32077051). Within the pathway, idtF prenylates paspalinine at the C-20 or the C-21 positions to yield paspalitrems A and C, respectively (PubMed:32077051). The geranylgeranyl diphosphate (GGPP) synthase idtG is proposed to catalyze the first step in IDT biosynthesis via catalysis of a series of iterative condensations of isopentenyl diphosphate (IPP) with dimethylallyl diphosphate (DMAPP), geranyl diphosphate (GPP), and farnesyl diphosphate (FPP), to form GGPP. Condensation of indole-3-glycerol phosphate with GGPP by the prenyltransferase idtC then forms 3-geranylgeranylindole (3-GGI). The FAD-dependent monooxygenase idtM performs epoxidation of 3-GGI to yield 13,14-epoxy-3-GGI. The terpene cyclase idtB then produces emindole SB via cyclization of 13,14-epoxy-3-GGI which is further epoxidated by idtM to yield 30,40-epoxyemindole SB. The terpene cyclase idtS then catalyzes tetrahydropyran (THP) ring formation to form paspaline. The cytochrome P450 monooxygenase idtP catalyzes oxidative elimination of the pendant methyl group at C-12 of paspaline and generates the C-10 ketone to yield 13-desoxypaxilline. The cytochrome P450 monooxygenase idtQ may catalyze the C-13 oxidation of 13-desoxypaxilline to afford paxilline. Considering that both paspalicine and paxilline were detected in C.paspali, idtQ also catalyzes the formation of paspalinine from 13-desoxypaxilline via paspalicine as an intermediate. Finally, the alpha-prenyltransferase idtF prenylates paspalinine at the C-20 or the C-21 positions to yield paspalitrems A and C, respectively. The hydroxylation of paspalitrem A at C-32 by a still unknown oxidase affords paspalitrem B (Probable).
  Evidence for the pathway: experimental (PMID:29457197, PMID:32077051)
Member: Geranylgeranyl pyrophosphate synthase idtG, gene idtG, UniProt J7FIX8, EC 2.5.1.-, 2.5.1.1, 2.5.1.29, 2.5.1.10
  isopentenyl diphosphate + dimethylallyl diphosphate = (2E)-geranyl diphosphate + diphosphate [RHEA:22408]
  isopentenyl diphosphate + (2E)-geranyl diphosphate = (2E,6E)-farnesyl diphosphate + diphosphate [RHEA:19361]
  isopentenyl diphosphate + (2E,6E)-farnesyl diphosphate = (2E,6E,10E)-geranylgeranyl diphosphate + diphosphate [RHEA:17653]
  Cofactors: Mg(2+)
  Evidence for the pathway: experimental (PMID:29457197)
Member: FAD-dependent monooxygenase idtM, gene idtM, UniProt J7FK10, EC 1.-.-.-
  Cofactors: FAD
  Location: Membrane; Single-pass membrane protein
  Function: FAD-dependent monooxygenase; part of the gene cluster that mediates the biosynthesis of paspalitrems, indole-diterpene (IDT) mycotoxins that are potent tremorgens in mammals (PubMed:23468653, PubMed:29457197). Within the pathway, idtM catalyzes two epodixation steps, the first one converting 3-geranylgeranylindole (3-GGI) into 13,14-epoxy-3-GGI and the second one converting emindole SB into 30,40-epoxyemindole SB (By similarity). The geranylgeranyl diphosphate (GGPP) synthase idtG is proposed to catalyze the first step in IDT biosynthesis via catalysis of a series of iterative condensations of isopentenyl diphosphate (IPP) with dimethylallyl diphosphate (DMAPP), geranyl diphosphate (GPP), and farnesyl diphosphate (FPP), to form GGPP. Condensation of indole-3-glycerol phosphate with GGPP by the prenyltransferase idtC then forms 3-geranylgeranylindole (3-GGI). The FAD-dependent monooxygenase idtM performs epoxidation of 3-GGI to yield 13,14-epoxy-3-GGI. The terpene cyclase idtB then produces emindole SB via cyclization of 13,14-epoxy-3-GGI which is further epoxidated by idtM to yield 30,40-epoxyemindole SB. The terpene cyclase idtS then catalyzes tetrahydropyran (THP) ring formation to form paspaline. The cytochrome P450 monooxygenase idtP catalyzes oxidative elimination of the pendant methyl group at C-12 of paspaline and generates the C-10 ketone to yield 13-desoxypaxilline. The cytochrome P450 monooxygenase idtQ may catalyze the C-13 oxidation of 13-desoxypaxilline to afford paxilline. Considering that both paspalicine and paxilline were detected in C.paspali, idtQ also catalyzes the formation of paspalinine from 13-desoxypaxilline via paspalicine as an intermediate. Finally, the alpha-prenyltransferase idtF prenylates paspalinine at the C-20 or the C-21 positions to yield paspalitrems A and C, respectively. The hydroxylation of paspalitrem A at C-32 by a still unknown oxidase affords paspalitrem B (Probable).
  Evidence for the pathway: curator inference (PMID:23468653)
Member: Cytochrome P450 monooxygenase idtP, gene idtP, UniProt J7FIP8, EC 1.-.-.-
  Cofactors: heme
  Function: Cytochrome P450 monooxygenase; part of the gene cluster that mediates the biosynthesis of paspalitrems, indole-diterpene (IDT) mycotoxins that are potent tremorgens in mammals (PubMed:23468653, PubMed:29457197, PubMed:32077051). Within the pathway, idtP catalyzes oxidative elimination of the pendant methyl group at C-12 of paspaline and generates the C-10 ketone to yield 13-desoxypaxilline (PubMed:32077051). The geranylgeranyl diphosphate (GGPP) synthase idtG is proposed to catalyze the first step in IDT biosynthesis via catalysis of a series of iterative condensations of isopentenyl diphosphate (IPP) with dimethylallyl diphosphate (DMAPP), geranyl diphosphate (GPP), and farnesyl diphosphate (FPP), to form GGPP. Condensation of indole-3-glycerol phosphate with GGPP by the prenyltransferase idtC then forms 3-geranylgeranylindole (3-GGI). The FAD-dependent monooxygenase idtM performs epoxidation of 3-GGI to yield 13,14-epoxy-3-GGI. The terpene cyclase idtB then produces emindole SB via cyclization of 13,14-epoxy-3-GGI which is further epoxidated by idtM to yield 30,40-epoxyemindole SB. The terpene cyclase idtS then catalyzes tetrahydropyran (THP) ring formation to form paspaline. The cytochrome P450 monooxygenase idtP catalyzes oxidative elimination of the pendant methyl group at C-12 of paspaline and generates the C-10 ketone to yield 13-desoxypaxilline. The cytochrome P450 monooxygenase idtQ may catalyze the C-13 oxidation of 13-desoxypaxilline to afford paxilline. Considering that both paspalicine and paxilline were detected in C.paspali, idtQ also catalyzes the formation of paspalinine from 13-desoxypaxilline via paspalicine as an intermediate. Finally, the alpha-prenyltransferase idtF prenylates paspalinine at the C-20 or the C-21 positions to yield paspalitrems A and C, respectively. The hydroxylation of paspalitrem A at C-32 by a still unknown oxidase affords paspalitrem B (Probable).
  Evidence for the pathway: experimental (PMID:32077051, PMID:29457197)
Member: Cytochrome P450 monooxygenase idtQ, gene idtQ, UniProt J7FJH1, EC 1.-.-.-
  Cofactors: heme
  Location: Membrane; Single-pass membrane protein
  Function: Cytochrome P450 monooxygenase; part of the gene cluster that mediates the biosynthesis of paspalitrems, indole-diterpene (IDT) mycotoxins that are potent tremorgens in mammals (PubMed:23468653, PubMed:29457197). Within the pathway, idtQ catalyzes the C-13 oxidation of 13-desoxypaxilline to afford paxilline. Considering that both paspalicine and paxilline were detected in C.paspali, idtQ also catalyzes the formation of paspalinine from 13-desoxypaxilline via paspalicine as an intermediate (Probable). The geranylgeranyl diphosphate (GGPP) synthase idtG is proposed to catalyze the first step in IDT biosynthesis via catalysis of a series of iterative condensations of isopentenyl diphosphate (IPP) with dimethylallyl diphosphate (DMAPP), geranyl diphosphate (GPP), and farnesyl diphosphate (FPP), to form GGPP. Condensation of indole-3-glycerol phosphate with GGPP by the prenyltransferase idtC then forms 3-geranylgeranylindole (3-GGI). The FAD-dependent monooxygenase idtM performs epoxidation of 3-GGI to yield 13,14-epoxy-3-GGI. The terpene cyclase idtB then produces emindole SB via cyclization of 13,14-epoxy-3-GGI which is further epoxidated by idtM to yield 30,40-epoxyemindole SB. The terpene cyclase idtS then catalyzes tetrahydropyran (THP) ring formation to form paspaline. The cytochrome P450 monooxygenase idtP catalyzes oxidative elimination of the pendant methyl group at C-12 of paspaline and generates the C-10 ketone to yield 13-desoxypaxilline. The cytochrome P450 monooxygenase idtQ may catalyze the C-13 oxidation of 13-desoxypaxilline to afford paxilline. Considering that both paspalicine and paxilline were detected in C.paspali, idtQ also catalyzes the formation of paspalinine from 13-desoxypaxilline via paspalicine as an intermediate. Finally, the alpha-prenyltransferase idtF prenylates paspalinine at the C-20 or the C-21 positions to yield paspalitrems A and C, respectively. The hydroxylation of paspalitrem A at C-32 by a still unknown oxidase affords paspalitrem B (Probable).
  Evidence for the pathway: curator inference (PMID:29457197)
